Clec2i (MGI:MGI:2136650)
GO-CAM causal activity model. Organism: Mus musculus.

Annotated activities:
- Clec2i has carbohydrate binding [PMID 11398965]
- Clec2i acts causally upstream of or within regulation of interleukin-2 production [PMID 16143319]
- Clec2i acts causally upstream of or within regulation of T cell proliferation [PMID 16143319]
- Clec2i acts causally upstream of or within receptor clustering [PMID 16143319]
- Clec2i acts causally upstream of or within T cell receptor signaling pathway [PMID 16143319]
- Clec2i acts causally upstream of or within regulation of actin filament polymerization [PMID 16143319]
- Clec2i has natural killer cell lectin-like receptor binding; input Klrb1f [PMID 21409442]
- Clec2i has natural killer cell lectin-like receptor binding [PMID 12858173]
- Clec2i has natural killer cell lectin-like receptor binding; input Klrb1 [PMID 21409442]
- Clec2i has protein binding; input Klrb1f [PMID 12858173]
- Clec2i has transmembrane signaling receptor activity [PMID 11398965]
Other statements:
- Clec2i (located in cell surface) [PMID 15963483]
- Clec2i (located in external side of plasma membrane) [PMID 12858173]